SUOX (Homo sapiens): relations recorded in Recon X
The pairs below are inferred automatically from reactions and complexes. Any citations are for those, not for the pair itself.

SUOX catalyses a step that follows the step catalysed by ASL [PMID 3463959, 7515853, 11125020, 11747432, 12408190]; COX4I1 [PMID 10869362, 12241082, 14729666]; COX4I2 [PMID 10869362, 12241082, 14729666]; COX5A [PMID 10869362, 12241082, 14729666]; COX5B [PMID 10869362, 12241082, 14729666]; COX6A1 [PMID 10869362, 12241082, 14729666]; COX6A2 [PMID 10869362, 12241082, 14729666]; COX6B1 [PMID 10869362, 12241082, 14729666]; COX6B2 [PMID 10869362, 12241082, 14729666]; COX6C [PMID 10869362, 12241082, 14729666]; COX7A1 [PMID 10869362, 12241082, 14729666]; COX7A2 [PMID 10869362, 12241082, 14729666]; COX7A2L [PMID 10869362, 12241082, 14729666]; COX7B [PMID 10869362, 12241082, 14729666]; COX7B2 [PMID 10869362, 12241082, 14729666]; COX7C [PMID 10869362, 12241082, 14729666]; COX8A [PMID 10869362, 12241082, 14729666]; COX8C [PMID 10869362, 12241082, 14729666]; CYB5R1 [PMID 7515853, 11125020]; CYB5R3 [PMID 7515853, 11125020]; CYC1 [PMID 14729666]; FASN [PMID 1904693, 4424190, 6432599, 7515853, 7690540, 7718542 and 24 more]; GATM [PMID 7515853, 8547310, 11125020]; HACD1 [PMID 7515853, 8602861, 8661012, 10395894, 10721716, 11125020 and 1 more]; HACD2 [PMID 7515853, 8602861, 8661012, 10395894, 10721716, 11125020 and 1 more].
SUOX catalyses a step that follows the step catalysed by NOS3 [PMID 7515853, 7545544, 7558036, 11125020]; OXSM [PMID 1904693, 4424190, 6432599, 7515853, 7690540, 7718542 and 24 more]; PRDX6 [PMID 11013238, 14729666]; SLC25A10 [PMID 4441366, 14598172, 14729666]; SLC25A15 [PMID 7515853, 11125020, 14598172]; SLC25A2 [PMID 7515853, 11125020, 14598172]; SLC38A4 [PMID 1348489, 7515853, 7534987, 8954799, 11125020, 11342143 and 5 more]; SLC3A2 [PMID 7515853, 11125020, 14770310]; SLC6A14 [PMID 7515853, 11125020, 11133652, 12719981, 18195088]; SLC7A1 [PMID 1348489, 7515853, 7534987, 8954799, 11125020, 11342143 and 5 more]; SLC7A2 [PMID 1348489, 7515853, 7534987, 8954799, 11125020, 11342143 and 5 more]; SLC7A3 [PMID 1348489, 7515853, 7534987, 8954799, 11125020, 11342143 and 5 more]; SLC7A5 [PMID 7515853, 11125020, 14770309, 14770310]; SLC7A6 [PMID 7515853, 11125020, 14770309, 14770310]; UQCR10 [PMID 14729666]; UQCR11 [PMID 14729666]; UQCRB [PMID 14729666]; UQCRC1 [PMID 14729666]; UQCRC2 [PMID 14729666]; UQCRFS1 [PMID 14729666]; UQCRH [PMID 14729666]; UQCRQ [PMID 14729666].
SUOX catalyses a step that precedes the step catalysed by ARG1 [PMID 1008818, 7515853, 11125020]; ASL [PMID 3463959, 7515853, 11125020, 11747432, 12408190]; COX4I1 [PMID 10869362, 12241082, 14729666]; COX4I2 [PMID 10869362, 12241082, 14729666]; COX5A [PMID 10869362, 12241082, 14729666]; COX5B [PMID 10869362, 12241082, 14729666]; COX6A1 [PMID 10869362, 12241082, 14729666]; COX6A2 [PMID 10869362, 12241082, 14729666]; COX6B1 [PMID 10869362, 12241082, 14729666]; COX6B2 [PMID 10869362, 12241082, 14729666]; COX6C [PMID 10869362, 12241082, 14729666]; COX7A1 [PMID 10869362, 12241082, 14729666]; COX7A2 [PMID 10869362, 12241082, 14729666]; COX7A2L [PMID 10869362, 12241082, 14729666]; COX7B [PMID 10869362, 12241082, 14729666]; COX7B2 [PMID 10869362, 12241082, 14729666]; COX7C [PMID 10869362, 12241082, 14729666]; COX8A [PMID 10869362, 12241082, 14729666]; COX8C [PMID 10869362, 12241082, 14729666]; CYB5R1 [PMID 7515853, 11125020]; CYB5R3 [PMID 7515853, 11125020]; CYC1 [PMID 14729666]; FASN [PMID 1904693, 4424190, 6432599, 7515853, 7690540, 7718542 and 24 more]; GATM [PMID 7515853, 8547310, 11125020]; NOS3 [PMID 7515853, 7545544, 7558036, 11125020].
SUOX catalyses a step that precedes the step catalysed by OXSM [PMID 1904693, 4424190, 6432599, 7515853, 7690540, 7718542 and 24 more]; PAPSS1 [PMID 956383, 9668121, 11931637, 12716056, 14729666]; PAPSS2 [PMID 956383, 9668121, 11931637, 12716056, 14729666]; SLC13A4 [PMID 10535998, 14729666, 15607730]; SLC25A10 [PMID 4441366, 10585886, 14598172, 14729666, 16475804, 17459792]; SLC25A15 [PMID 7515853, 11125020, 14598172]; SLC25A2 [PMID 7515853, 11125020, 14598172]; SLC3A2 [PMID 7515853, 11125020, 11546643, 18195088]; SLC7A5 [PMID 7515853, 11125020, 14770309, 14770310]; SLC7A6 [PMID 7515853, 11125020, 11546643, 14770309, 14770310, 18195088]; SLC7A7 [PMID 7515853, 11125020, 11546643, 18195088]; STS [PMID 1606923, 2969800, 10049998, 11886493, 14729666]; UQCR10 [PMID 14729666]; UQCR11 [PMID 14729666]; UQCRB [PMID 14729666]; UQCRC1 [PMID 14729666]; UQCRC2 [PMID 14729666]; UQCRFS1 [PMID 14729666]; UQCRH [PMID 14729666]; UQCRQ [PMID 14729666]; UROD [PMID 4424886, 4441366, 5099217, 8329439, 10585886, 14598172 and 1 more].
SUOX controls consumption of L-argininium(1+) [PMID 7515853, 11125020]; L-citrulline [PMID 7515853, 11125020]; ferricytochrome c [PMID 14729666]; hydrogensulfite [PMID 14729666]; nitric oxide [PMID 7515853, 11125020].
SUOX controls production of L-argininium(1+) [PMID 7515853, 11125020]; L-citrulline [PMID 7515853, 11125020]; ferrocytochrome c [PMID 14729666]; nitric oxide [PMID 7515853, 11125020]; sulfate [PMID 956383, 14729666, 16475804, 17459792].